Methionine metabolism

Organism: Babesia bovis T2Bo
Source: Library of Apicomplexan Metabolic Pathways (LAMP)

Enzymes:
- S-adenosyl-methyltransferase; EC Number: 2.1.1.-; Gene id: BBOV_III004000
- S-adenosyl-methyltransferase; EC Number: 2.1.1.-; Gene id: BBOV_IV000910
- Homocysteine S-methyltransferase; EC Number: 2.1.1.10; Gene id: Missing in annotation
- Methionine adenosyl transferase; EC Number: 2.5.1.6; Gene id: BBOV_III009750
- Adenosylhomocysteinase; EC Number: 3.3.1.1; Gene id: BBOV_I001740
- Adenosine deaminase; EC Number: 3.5.4.4; Gene id: BBOV_II001470
- Met-tRNA ligase; EC Number: 6.1.1.10; Gene id: BBOV_I001970
- tRNA binding protein; EC Number: none; Gene id: BBOV_III010240
- other listed genes: BBOV_II001820, BBOV_II005320, BBOV_V000070
- other listed genes: BBOV_V000520
- DNA (cytosine-5-)-methyltransferase; EC Number: 2.1.1.37; Gene id: BBOV_II004490
- mRNA(2'-D-methyladenosine-N6)-methyltransferase; EC Number: 2.1.1.62; Gene id: BBOV_III001900
- mRNA(2'-D-methyladenosine-N6)-methyltransferase; EC Number: 2.1.1.62; Gene id: BBOV_IV007610

Methionine, an essential amino acid in humans is also essential to all apicomplexans and need to be salvaged from the host. The methionine metabolism pathway in Piroplasma is essential for providing S-adenosylmethionine, the methyl group donor in various reactions. A metabolic capability which is present in Plasmodium falciparum and absent in Coccidia and Piroplasma is the synthesis of polyamines such as spermine and spermidine. This has been incorporated with methionine metabolism in MPMP (methionine and polyamine metabolism). The genes coding for the enzymes ornithine decarboxylase, arginine decarboxylase and spermine/spermidine synthase are absent in the genomes of Piroplasma. The back conversion of putrescine from spermine present in Coccidia is also absent in Piroplasma.
List of genes annotated as tRNA-Met in B. bovis genome
Examples of adenosylmethionine-dependent methyltransferases in Babesia bovis genome

Sources and fates of metabolites:
- substrate Methionine, from Host
- product Adenosine, used in Purine metabolism
